# tilS regulon

Organism: Bacillus subtilis 168
Source: SubtiWiki

tRNAIle-lysidine synthetase

Activated targets (3):
Operon tilS-hprT-ftsH
  - tilS (BSU_00670), tRNAIle-lysidine synthetase
  - hprT (BSU_00680), hypoxanthine phosphoribosyltransferase
  - ftsH (BSU_00690), ATP-dependent metalloprotease

Regulator gene: tRNA(ile2) lysidine synthetase
Locus: BSU_00670
